Organism: Bacillus subtilis 168
Source: DBTBS 4.1

Genes
Genes Synonyms Direction Genome position Function COG ID
fruR
+ 1507578..1508333 COG1349KG
fruK fruB + 1508330..1509241 COG1105G
fruA
+ 1509256..1511163 COG1299G

Operon evidence: Genome analysis
Reference: Genbank AF012285

Promoters

Binding factor Regulation Location Absolute position Binding seq.(cis-element) Experimental evidence
FruR Negative ND ND ND Kunst F, et al. (1997): Unknown
Spo0A Negative ND ND ND Molle V, et al. (2003): GS CH

Terminator

Terminator sequence Absolute position Position from stop codon Free energy [kcal/mol] Downstream of
AAAAAGCGTCCTTGGTTCGAAAGGACGCTTTTTCTTATCCGGC
     >>>>>>>>       <<<<<<<<
1511172..1511194
9..31
-14.8
fruA

Regulated operon: fruRKA
